Organism: Mus musculus
Source: miRTarBase
Content: experimentally tested microRNA to target interactions; genes are those of the organism named

Weak evidence from HITS-CLIP, PMID 19536157 (25):
Armc2 Atf2 C2cd4c Ctif Cytip Diaph2 Dusp18 Epha4 Gmeb1 Grik3 Ifitm7 Klra2 Lzts3 Mast3 Mmp12 Msl1 Nras Prr5 Slc39a14 Slc60a2c St8sia1 Tas1r3 Tdrd1 Tubal3 Wfs1

Weak evidence from HITS-CLIP, PMID 21258322 (85):
- Adam19 (ADAM metallopeptidase domain 19)
- Ankle1 (ankyrin repeat and LEM domain containing 1)
- Arf3 (ARF GTPase 3)
- Arl4c (ADP-ribosylation factor-like 4C)
- Atg10 (autophagy related 10)
- Atosb (atos homolog B)
- Azi2 (5-azacytidine induced gene 2)
- Bbc3 (BCL2 binding component 3)
- Bcl2l15 (BCLl2-like 15)
- Bpifc (BPI fold containing family C)
- Cep76 (centrosomal protein 76)
- Cnr1 (cannabinoid receptor 1)
- Cops7b (COP9 signalosome subunit 7B)
- Cry2 (cryptochrome circadian regulator 2)
- Dzank1 (double zinc ribbon and ankyrin repeat domains 1)
- Fam107a (family with sequence similarity 107, member A)
- Fam168b (family with sequence similarity 168, member B)
- Fbxl14 (F-box and leucine-rich repeat protein 14)
- Fnbp1 (formin binding protein 1)
- Fus (fused in sarcoma)
- Gm1587 (predicted gene 1587)
- Hk2 (hexokinase 2)
- Hook3 (hook microtubule tethering protein 3)
- Ido2 (indoleamine 2,3-dioxygenase 2)
- Ids (iduronate 2-sulfatase)
- Insig2 (insulin induced gene 2)
- Itpripl2 (inositol 1,4,5-triphosphate receptor interacting protein-like 2)
- Jag2 (jagged 2)
- Kctd11 (potassium channel tetramerisation domain containing 11)
- Kif1b (kinesin family member 1B)
- Klhl21 (kelch-like 21)
- Ldb3 (LIM domain binding 3)
- Lhfpl4 (lipoma HMGIC fusion partner-like protein 4)
- Lin28b (lin-28 homolog B)
- Lonrf1 (LON peptidase N-terminal domain and ring finger 1)
- Lrrc19 (leucine rich repeat containing 19)
- Mast4 (microtubule associated serine/threonine kinase family member 4)
- Mef2a (myocyte enhancer factor 2A)
- Mrps24 (mitochondrial ribosomal protein S24)
- Ms4a4c (membrane-spanning 4-domains, subfamily A, member 4C)
- Nacc2 (nucleus accumbens associated 2, BEN and BTB (POZ) domain containing)
- Nfatc2 (nuclear factor of activated T cells, cytoplasmic, calcineurin dependent 2)
- Ociad2 (OCIA domain containing 2)
- Pappa (pregnancy-associated plasma protein A)
- Pard6b (par-6 family cell polarity regulator beta)
- Phtf2 (putative homeodomain transcription factor 2)
- Piga (phosphatidylinositol glycan anchor biosynthesis, class A)
- Pik3r1 (phosphoinositide-3-kinase regulatory subunit 1)
- Ppargc1a (peroxisome proliferative activated receptor, gamma, coactivator 1 alpha)
- Ppp1r14c (protein phosphatase 1, regulatory inhibitor subunit 14C)
- Rnasel (ribonuclease L (2', 5'-oligoisoadenylate synthetase-dependent))
- Rnf157 (ring finger protein 157)
- Rraga (Ras-related GTP binding A)
- Rwdd4a (RWD domain containing 4A)
- Sass6 (SAS-6 centriolar assembly protein)
- Sh3kbp1 (SH3-domain kinase binding protein 1)
- Sin3a (SIN3 transcription regulator family member A)
- Skint7 (selection and upkeep of intraepithelial T cells 7)
- Slc16a10 (solute carrier family 16 (monocarboxylic acid transporters), member 10)
- Slc25a46 (solute carrier family 25, member 46)
- Slc6a17 (solute carrier family 6 (neurotransmitter transporter), member 17)
- Slfn5 (schlafen 5)
- Slx1b (structure-specific endonuclease subunit SLX1B)
- Ss18l1 (SS18, nBAF chromatin remodeling complex subunit like 1)
- Ssr1 (signal sequence receptor, alpha)
- Ston2 (stonin 2)
- Synpo2l (synaptopodin 2-like)
- Sytl4 (synaptotagmin-like 4)
- Taf7 (TATA-box binding protein associated factor 7)
- Tmem178b (transmembrane protein 178B)
- Tnfrsf11a (tumor necrosis factor receptor superfamily, member 11a, NFKB activator)
- Tnfsf10 (tumor necrosis factor (ligand) superfamily, member 10)
- Trp53rkb (transformation related protein 53 regulating kinase B)
- Ubac1 (ubiquitin associated domain containing 1)
- Unc5a (unc-5 netrin receptor A)
- Unc5c (unc-5 netrin receptor C)
- Usp27x (ubiquitin specific peptidase 27, X chromosome)
- Wdr26 (WD repeat domain 26)
- Wfdc12 (WAP four-disulfide core domain 12)
- Zc3h12d (zinc finger CCCH type containing 12D)
- Zfp11 (zinc finger protein 11)
- Zfp354a (zinc finger protein 354A)
- Zfp827 (zinc finger protein 827)
- Zfp839 (zinc finger protein 839)
- Zfp963 (zinc finger protein 963)

Weak evidence from HITS-CLIP, PMID 23142080 (23):
- Dnajb6 (DnaJ heat shock protein family (Hsp40) member B6)
- Cep170b (centrosomal protein 170B)
- Mtfr2 (mitochondrial fission regulator 2)
- Slc10a5 (solute carrier family 10 (sodium/bile acid cotransporter family), member 5)
- Scrt2 (scratch family zinc finger 2)
- Brd10 (bromodomain containing 10)
- Fndc3a (fibronectin type III domain containing 3A)
- Rbm47 (RNA binding motif protein 47)
- Csnk1g3 (casein kinase 1, gamma 3)
- Chek1 (checkpoint kinase 1)
- Zscan4d (zinc finger and SCAN domain containing 4D)
- Anln (anillin, actin binding protein)
- Pcgf2 (polycomb group ring finger 2)
- Spock2 (sparc/osteonectin, cwcv and kazal-like domains proteoglycan 2)
- Haus2 (HAUS augmin-like complex, subunit 2)
- Spta1 (spectrin alpha, erythrocytic 1)
- Slc6a8 (solute carrier family 6 (neurotransmitter transporter, creatine), member 8)
- Gxylt1 (glucoside xylosyltransferase 1)
- Acvr2a (activin receptor IIA)
- Fat3 (FAT atypical cadherin 3)
- Stxbp6 (syntaxin binding protein 6 (amisyn))
- Diras2 (DIRAS family, GTP-binding RAS-like 2)
- Tbc1d22b (TBC1 domain family, member 22B)

Weak evidence from HITS-CLIP, PMID 23597149 (22):
- Fbxl17 (F-box and leucine-rich repeat protein 17)
- Syt2 (synaptotagmin II)
- Fam169b (family with sequence similarity 169, member B)
- Rnf152 (ring finger protein 152)
- Asb13 (ankyrin repeat and SOCS box-containing 13)
- Erc1 (ELKS/RAB6-interacting/CAST family member 1)
- Tcf4 (transcription factor 4)
- Mtx3 (metaxin 3)
- Tbc1d13 (TBC1 domain family, member 13)
- Phactr2 (phosphatase and actin regulator 2)
- Otog (otogelin)
- Acot11 (acyl-CoA thioesterase 11)
- Oas3 (2'-5' oligoadenylate synthetase 3)
- Synj2bp (synaptojanin 2 binding protein)
- Cstf3 (cleavage stimulation factor, 3' pre-RNA, subunit 3)
- Psd3 (pleckstrin and Sec7 domain containing 3)
- Arl14epl (ADP-ribosylation factor-like 14 effector protein-like)
- E2f1 (E2F transcription factor 1)
- Bsn (bassoon)
- Foxn3 (forkhead box N3)
- Prrg3 (proline rich Gla (G-carboxyglutamic acid) 3 (transmembrane))
- Cebpa (CCAAT/enhancer binding protein alpha)

Weak evidence from HITS-CLIP, PMID 25083871 (97):
- Eno2 (enolase 2, gamma neuronal)
- Zbtb41 (zinc finger and BTB domain containing 41)
- Tnrc6b (trinucleotide repeat containing 6b)
- Ccna2 (cyclin A2)
- Prpf18 (pre-mRNA processing factor 18)
- Maf (MAF bZIP transcription factor)
- Iars2 (isoleucine-tRNA synthetase 2, mitochondrial)
- Atp7a (ATPase, copper transporting, alpha polypeptide)
- Pgm2l1 (phosphoglucomutase 2-like 1)
- Ccdc169 (coiled-coil domain containing 169)
- Satb2 (special AT-rich sequence binding protein 2)
- Gabpb2 (GA repeat binding protein, beta 2)
- Tmprss13 (transmembrane protease, serine 13)
- Stard8 (StAR related lipid transfer domain containing 8)
- Slc16a9 (solute carrier family 16 (monocarboxylic acid transporters), member 9)
- Tmem161b (transmembrane protein 161B)
- Slc12a2 (solute carrier family 12, member 2)
- Zfp874b (zinc finger protein 874b)
- Zfp462 (zinc finger protein 462)
- Loxl3 (lysyl oxidase-like 3)
- Tmem201 (transmembrane protein 201)
- Gngt1 (guanine nucleotide binding protein (G protein), gamma transducing activity polypeptide 1)
- Mtf1 (metal response element binding transcription factor 1)
- Etfbkmt (electron transfer flavoprotein beta subunit lysine methyltransferase)
- Zbtb39 (zinc finger and BTB domain containing 39)
- Il15ra (interleukin 15 receptor, alpha chain)
- Cwf19l2 (CWF19 like cell cycle control factor 2)
- 1110059G10Rik (RIKEN cDNA 1110059G10 gene)
- Oas1e (2'-5' oligoadenylate synthetase 1E)
- Plxna1 (plexin A1)
- Akap7 (A kinase anchor protein 7)
- Ephb3 (Eph receptor B3)
- Gabra2 (gamma-aminobutyric acid type A receptor subunit alpha 2)
- Ado (2-aminoethanethiol dioxygenase)
- Mylk (myosin, light polypeptide kinase)
- Zscan4c (zinc finger and SCAN domain containing 4C)
- Casp8 (caspase 8)
- Chic1 (cysteine-rich hydrophobic domain 1)
- Cdk19 (cyclin dependent kinase 19)
- Ccdc138 (coiled-coil domain containing 138)
- Gsk3b (glycogen synthase kinase 3 beta)
- Rasa2 (RAS p21 protein activator 2)
- Pitpnb (phosphatidylinositol transfer protein, beta)
- Htt (huntingtin)
- Tlr4 (toll-like receptor 4)
- Zeb2os (zinc finger E-box binding homeobox 2, opposite strand)
- Slc1a7 (solute carrier family 1 (glutamate transporter), member 7)
- 4933427D06Rik (RIKEN cDNA 4933427D06 gene)
- Nxpe3 (neurexophilin and PC-esterase domain family, member 3)
- Casz1 (castor zinc finger 1)
- Uty (ubiquitously transcribed tetratricopeptide repeat containing, Y-linked)
- Rbbp9 (retinoblastoma binding protein 9, serine hydrolase)
- Chsy3 (chondroitin sulfate synthase 3)
- Kcna4 (potassium voltage-gated channel, shaker-related subfamily, member 4)
- Eif2s1 (eukaryotic translation initiation factor 2, subunit 1 alpha)
- A630001G21Rik (RIKEN cDNA A630001G21 gene)
- Lrrc75b (leucine rich repeat containing 75B)
- Cysltr1 (cysteinyl leukotriene receptor 1)
- Trhr (thyrotropin releasing hormone receptor)
- Plag1 (pleiomorphic adenoma gene 1)
- Uqcc4 (ubiquinol-cytochrome c reductase complex assembly factor 4)
- Rufy2 (RUN and FYVE domain-containing 2)
- B3gnt2 (UDP-GlcNAc:betaGal beta-1,3-N-acetylglucosaminyltransferase 2)
- Ccpg1 (cell cycle progression 1)
- Pofut1 (protein O-fucosyltransferase 1)
- Piwil2 (piwi-like RNA-mediated gene silencing 2)
- Zfp446 (zinc finger protein 446)
- Tpte (transmembrane phosphatase with tensin homology)
- AI429214 (expressed sequence AI429214)
- Csrnp3 (cysteine-serine-rich nuclear protein 3)
- Oip5 (Opa interacting protein 5)
- Fam114a1 (family with sequence similarity 114, member A1)
- Gfod1 (glucose-fructose oxidoreductase domain containing 1)
- Rps3 (ribosomal protein S3)
- Ptdss1 (phosphatidylserine synthase 1)
- Pdxk (pyridoxal (pyridoxine, vitamin B6) kinase)
- Klf8 (Kruppel-like transcription factor 8)
- Cd28 (CD28 antigen)
- Arl15 (ADP-ribosylation factor-like 15)
- Snx27 (sorting nexin family member 27)
- Iws1 (IWS1, SUPT6 interacting protein)
- Bub1 (BUB1, mitotic checkpoint serine/threonine kinase)
- Slc47a1 (solute carrier family 47, member 1)
- Tmem167 (transmembrane protein 167)
- Zfp941 (zinc finger protein 941)
- Rabgap1 (RAB GTPase activating protein 1)
- Prl5a1 (prolactin family 5, subfamily a, member 1)
- Tmem200a (transmembrane protein 200A)
- Slc41a3 (solute carrier family 41, member 3)
- Gpd1l (glycerol-3-phosphate dehydrogenase 1-like)
- Rsbn1l (round spermatid basic protein 1-like)
- Tigd5 (tigger transposable element derived 5)
- Fbxo45 (F-box protein 45)
- Rgl1 (ral guanine nucleotide dissociation stimulator,-like 1)
- Srgap3 (SLIT-ROBO Rho GTPase activating protein 3)
- Plau (plasminogen activator, urokinase)
- Tll1 (tolloid-like)

microRNA: mmu-miR-466o-3p
